EC 2.7.4.14, UMP/CMP kinase (SABIO-RK enzyme)
Other names: ATP:CMP(UMP) phosphotransferase; cytidylate kinase; deoxycytidylate kinase; CTP:CMP phosphotransferase; dCMP kinase; deoxycytidine monophosphokinase; UMP-CMP kinase; ATP:UMP-CMP phosphotransferase; pyrimidine nucleoside monophosphate kinase; uridine monophosphate-cytidine monophosphate phosphotransferase
Class: Transferases > Transferring phosphorous-containing groups > Phosphotransferases with a phosphate group as acceptor

Reactions measured:
- ATP + CMP <-> ADP + CDP
- ATP + dCMP <-> ADP + dCDP
- ATP + UMP <-> ADP + UDP
- ATP + dUMP <-> ADP + dUDP
- ATP + L-OddCMP <-> ADP + L-OddCDP
- ATP + L-ddCMP <-> ADP + L-ddCDP
- ATP + Gemcitabine monophosphate <-> ADP + Gemcitabine diphosphate
- ATP + D-ddCMP <-> ADP + D-ddCDP
- ATP + L-FSddCMP <-> ADP + L-FSddCDP
- ATP + L-Fd4CMP <-> ADP + L-Fd4CDP
- ATP + L-SddCMP <-> ADP + L-SddCDP
- ATP + 1-beta-D-Arabinofuranosylcytosine 5'-monophosphate <-> ADP + 1-beta-D-Arabinofuranosylcytosine 5'-diphosphate
- CMP + dATP <-> CDP + dADP
- GTP + CMP <-> GDP + CDP
- CMP + ITP <-> IDP + CDP
- ATP + 2',2'-Difluorodeoxycytidine monophosphate <-> ADP + 2',2'-Difluorodeoxycytidine diphosphate
- ATP + beta-L-2',3'-Dideoxy-3'-thiacytidine-monophosphate <-> ADP + beta-L-2',3'-Dideoxy-3'-thiacytidine-diphosphate
- ATP + Cidofovir <-> ADP + Cidofovir monophosphate